Type: synthetic organic

Targets:
epidermal growth factor receptor [EGFR] (inhibitor, inhibition; pIC50 7.9; human)
erb-b2 receptor tyrosine kinase 2 [ERBB2] (inhibitor, inhibition; pIC50 8.0; human)

Ligand: bizrolertinib